Distinct pyrimidine metabolism strategies of Dinoroseobacter shibae phages
Combined metabolomic and genomic analyses reveal phage-specific and infection stage-specific alterations to marine Roseobacter metabolism. Min Jin, et al. ISME Commun. 2025 Jan;5(1). PMC11981692, F6

Distinct pyrimidine metabolism strategies of Dinoroseobacter shibae phages. Selected metabolites in the pyrimidine metabolism pathway (adapted from KEGG pathway pyrimidine metabolism map00240) are shown to illustrate different pyrimidine metabolism strategies used by phages R2C, R4C, R7L, and R26L. Fold changes of detected metabolites at different stages of infection are presented. The metabolites participating in recycling and de novo synthesis of pyrimidine nucleotides are highlighted by boxes. The enzymatic reactions encoded by phages are indicated by phage-encoded AMGs

Possible Homo sapiens genes, matched automatically to the figure's text: SLC25A1, CUX1, NPPA, MATN1, TH, NPTN, TACSTD2, GRN, CD151, DESI1, SLC35G1
